MNXR206666: reaction in the MetaNetX namespace

Reaction: UDP + 12-O-D-glucuronoside-13-hydroxyoctadec-9Z-enoate + 2 H(+) = UDP-alpha-D-glucuronate + 12,13-Dihydroxyoleic acid
Mass and charge balanced.

The same reaction in each source database:
- VMH RE3264C: UDP-D-glucuronate + 12,13-hydroxyoctadec-9(Z)-enoate => h + UDP + 12-O-D-glucuronoside-13-hydroxyoctadec-9Z-enoate
- VMH RE3264R: UDP-D-glucuronate + 12,13-hydroxyoctadec-9(Z)-enoate => h + UDP + 12-O-D-glucuronoside-13-hydroxyoctadec-9Z-enoate
